Operon: gadY
Organism: Escherichia coli K-12 MG1655
Source: RegulonDB 14.5
Location: 3664864-3664969, forward strand
Promoter sequences: the transcription start is the capital letter

Genes in order:
1. gadY (b4452): small regulatory RNA GadY

Transcription units:
- gadY, from promoter gadYp (sigma38), start 0 from gadY, sequence atagcttatgtttataaaaaaatggctgatcttatttccagtaaaagttatatttaacttActgagagcacaaagtttccc; activated by GadX, RcsB-phosphorylated, SdiA; repressed by GadW; ends at a mapped terminator. Strong evidence, PMID 15466020, 18808381, 31540875, 21571995.
